A biosynthetic gene cluster
Organism: Streptomyces sp. (NCBI taxon 1931)
Biosynthetic class: PKS
Locus: MT459140.1, positions 71-11851. Evidence linking the locus to the compound: Heterologous expression
Annotation: completeness unknown, quality questionable.

Genes, in cluster order
sapA (QMX85609.1; 85 aa, + strand): SapA. predicted role: biosynthetic, additional; domain order PP-binding
sapB (QMX85611.1; 152 aa, + strand): SapB
sapC (QMX85610.1; 334 aa, + strand): SapC. predicted role: biosynthetic, additional; domains PALP
sapD (QMX85608.1; 335 aa, + strand): SapD. predicted role: biosynthetic, additional
sapE (QMX85612.1; 246 aa, + strand): SapE. predicted role: biosynthetic, additional; domain order PKS_KR
sapF (QMX85613.1; 144 aa, + strand): SapF
sapG (QMX85614.1; 160 aa, + strand): SapG. predicted role: biosynthetic, additional
sapH (QMX85615.1; 402 aa, + strand): SapH. predicted role: biosynthetic, additional; domain order PKS_KS(Iterative-KS)
sapI (QMX85616.1; 392 aa, + strand): SapI. predicted role: biosynthetic, additional; domain order PKS_KS(Modular-KS)
sapJ (QMX85617.1; 378 aa, + strand): SapJ. predicted role: biosynthetic; domain order PKS_KS(Iterative-KS)
sapK (QMX85618.1; 323 aa, + strand): SapK. predicted role: biosynthetic, additional; domains ketoacyl-synt
sapL (QMX85619.1; 300 aa, + strand): SapL. predicted role: biosynthetic, additional; domains Abhydrolase_6
sapM (QMX85620.1; 317 aa, + strand): SapM
sapN (QMX85621.1; 241 aa, + strand): SapN

References: PMID 32860295

This cluster makes youssoufene A1, youssoufene B1, youssoufene B2, youssoufene B3 and 1 more (MIBiG BGC0002510).

Compounds
youssoufene A1: SMILES C/C=C/C=C\C=C\C=C/C1=CC=CC=C1[C@@H](CC(=O)O)[C@@H]1C=C/C(=C\CC(=O)O)[C@@H](/C=C\C=C\C=C/C=C/C)C1; database ids npatlas:NPA032222
youssoufene B1: SMILES C/C=C/C=C\C=C\C=C/C1=CC=CC=C1/C=C/C(=O)O; database ids npatlas:NPA032223
youssoufene B2: SMILES C/C=C/C=C/C=C/C=C\C1=CC=CC=C1/C=C/C(=O)O; database ids npatlas:NPA032224
youssoufene B3: SMILES C/C=C/C=C\C=C\C=C/C1=CC=CC=C1/C=C/C=C\C(=O)O; database ids npatlas:NPA032225
youssoufene B4: SMILES C/C=C/C=C/C=C/C=C\C1=CC=CC=C1/C=C/C=C/C(=O)O; database ids npatlas:NPA032226